EC 3.1.3.109: ribulose-1,5-bisphosphate 5-phosphatase

Other names: RuBP 5-phosphatase
Class: Hydrolases (EC 3.-.-.-) > Acting on ester bonds (EC 3.1.-.-) > Phosphoric monoester hydrolases (EC 3.1.3.-)
Reaction catalysed:
- D-ribulose 1,5-bisphosphate + H2O = D-ribulose 1-phosphate + phosphate
Rhea reactions: D-ribulose 1,5-bisphosphate + H2O = D-ribulose 1-phosphate + phosphate (RHEA:77883)
Comments:
- The enzyme, characterized from the halophilic archaeon Halopiger xanaduensis, participates in a non-carboxylating pentose bisphosphate pathway for nucleoside degradation, which is found in some halophilic archaea.
- The enzyme requires both monovalent and divalent ions for optimal activity.
Cofactors recorded on its proteins: Mg(2+) (1), Mn(2+) (1), Co(2+) (1), Ni(2+) (1)

Swiss-Prot proteins (1 in 1 organisms):
- Halopiger xanaduensis (strain DSM 18323 / JCM 14033 / SH-6): Halxa_2271 (F8D9F4)
